# C2b-C4a:N2b+*-*+O4a:C2b-C2b
KEGG reaction class RC02353 (atom-type changes at the reaction centre, the different atoms and the matched atoms)

Substrate-product pairs:
Betalamic acid / Dopaxanthin
Betalamic acid / Miraxanthin-V
Betalamic acid / Portulacaxanthin II
Betalamic acid / 3-Methoxytyramine-betaxanthin

Reactions:
L-Tyrosine + Betalamic acid <=> Portulacaxanthin II + H2O (R08825)
3,4-Dihydroxy-L-phenylalanine + Betalamic acid <=> Dopaxanthin + H2O (R08827)
3-Methoxytyramine + Betalamic acid <=> 3-Methoxytyramine-betaxanthin + H2O (R08831)
Dopamine + Betalamic acid <=> Miraxanthin-V + H2O (R08835)

Pathways:
Betalain biosynthesis (rn00965)
Metabolic pathways (rn01100)
Biosynthesis of secondary metabolites (rn01110)
